Osmoregulated periplasmic glucan (OPG) biosynthesis in Pseudomonas putida (strain W619)

Class: Glycan metabolism

Member: Glucans biosynthesis protein G, gene opgG (PputW619_0439), UniProt B1J2R3
  Location: Periplasm
  Function: Involved in the biosynthesis of osmoregulated periplasmic glucans (OPGs).
  Evidence for the pathway: by sequence model
Member: Glucans biosynthesis glucosyltransferase H, gene opgH (PputW619_0440), UniProt B1J2R4, EC 2.4.1.-
  Location: Cell inner membrane; Multi-pass membrane protein
  Function: Involved in the biosynthesis of osmoregulated periplasmic glucans (OPGs).
  Evidence for the pathway: by sequence model
